Experimental verification of TFAP2C regulating EGFR in A549 cancer cells
Globally learning gene regulatory networks based on hidden atomic regulators from transcriptomic big data. Ming Shi, et al. BMC Genomics. 2020;21:711. PMC7559338, F6

Experimental verification of TFAP2C regulating EGFR in A549 cancer cells. a Relative expression levels of EGFR with or without knockdown of TFAP2C. “**” mean p-values< 0.01. b Potential transcriptional regulation mechanism of TFAP2C on EGFR. c Comparison of expression of genes along onco-signalling pathway activated by EGFR between tumor and normal tissues in the three data sets

Automatic matches of the figure's words to Homo sapiens gene names (unchecked): EGFR, KRAS, MAP2K2, TFAP2C
